Slc22a6
Organism: Mus musculus
Protein name: Solute carrier family 22 member 6

Ligands in cell-cell communication lists:
- Glutathione: listed by MEBOCOST; metabolite transporter; PMID 39442522